NADH:(quinone-acceptor) oxidoreductase
KEGG reaction R03643

Equation:
Vitamin K + NADH + H+ <=> Reduced Vitamin K + NAD+

Compounds:
- NAD+ (C00003, C21H28N7O14P2)
- NADH (C00004, C21H29N7O14P2)
- H+ (C00080, H)
- Vitamin K (C01628, C11H7O2R)
- Reduced Vitamin K (C05850, C11H9O2R)

Substrate-product pairs:
- NAD+ / NADH (RC00001)
- Vitamin K / Reduced Vitamin K (RC00819)

Enzymes:
- 1.6.99.3 Deleted entry (EC 1.6.5.2)

Orthologs:
- NAD(P)H dehydrogenase (quinone) (NQO1, K00355): human NQO1
- NAD(P)H dehydrogenase (quinone) (wrbA, K03809): budding yeast RFS1, YCP4, PST2; Arabidopsis AT4G27270, AT4G36750, FQR1, AT5G58800; E. coli wrbA
- NAD(P)H dehydrogenase (quinone) (qorB, K19267): E. coli qorB
